Pathway figure: Proposed strategies to reinforce protective TREG functions to abolish cancer and restore overall health
Paper: Cancer inflammation and regulatory T cells. Susan E. Erdman, et al. Int J Cancer. ;127(4):768-779. PMC4068033, F6

Caption: Proposed strategies to reinforce protective TREG functions to abolish cancer and restore overall health. Cancer immunotherapy strategies to date focus primarily on boosting the antitumoral immunological responses of the cancer patient. In that way, TREG are viewed as an obstacle in tumor immunotherapy and a target for elimination. Recent data suggests that tumor survival and progression are instead vitally dependent on elevated and sustained local and systematic proinflammatory signaling. This raises the possibility that interrupting this proinflammatory loop of signals may be a more direct and constructive route to tumor eradication and restoration of overall health. Thus blocking TNF-α or the STAT3 inflammatory signaling pathway have been shown to rapidly and efficiently abrogate growing cancers in mouse models. Blocking these proinflammatory factors rapidly restores beneficial TREG functions and epithelial homeostasis. An emerging concept of overall health is systemic benefit of gut microbiota to reinforce beneficial effects of IL-10-dependent anti-inflammatory TREG cells. Adoptive-transfer studies in mice have shown the unsurpassed ability of gut bacteria-primed TREG to rapidly restore homeostasis in tissues of the GI tract and also in extraintestinal sites. It was surprising that transfer of TREG actually suppressed established carcinoma in mice. One therapeutic challenge will be to overcome redirection of TREG in the proinflammatory tumor environment. Harnessing antineoplastic potential may involve ex vivo cultivation, expansion and stabilization of human TREG for individualized therapies using autologous transfusions. Broader population-based reinforcement of TREG could be achieved by dietary habits undertaken earlier in life including probiotics or other bacterialbased modalities, or supplementation with retinoic acid and vitamin D.
